Subunit: PLK2
Organism: Homo sapiens

Complexes listed under this subunit:
PLK2 x2 [PDB; PDB:4xb0, PDB:4rs6]